PPARG (peroxisome proliferator-activated receptor gamma)
Signalling relations curated in SPIKE. Organism: Homo sapiens.

Member of: PPARs (family); PPARG-RXRA (complex)
Upstream: E2F3 activates (+) PPARG by transcription regulation. Generated from Curie catalysis cre1082 and reaction () [Calzone 2008, PMID 18319725]
Upstream: MIR27B inhibits (-) PPARG. Luciferase activity assay [Karbiener 2009, PMID 19800867] [Jennewein 2010, PMID 20164187]
Upstream: E2F1 activates (+) PPARG by transcription regulation. Generated from Curie catalysis cre975 and reaction () [Calzone 2008, PMID 18319725]
Upstream: E2F4 inhibits (-) PPARG by transcription regulation. Generated from Curie catalysis cre1152 and reaction () [Calzone 2008, PMID 18319725]
Upstream: NR2F2 inhibits (-) PPARG. recruits the SMRT co-repressor complex to the first introns located downstream from the
first exons of both PPARG 1 and PPAR-gamma2 mRNAs [Okamura 2010, PMID 20592862]
Upstream: FOXO1 inhibits (-) PPARG by transcription regulation [Armoni 2007, PMID 17317207]
Upstream: NCOR2 inhibits (-) PPARG by transcription regulation [Picard 2004, PMID 15175761]
Upstream: NCOR1 inhibits (-) PPARG by transcription regulation [Picard 2004, PMID 15175761]
Upstream: CARM1 activates (+) PPARG by physical interaction [Yadav 2008, PMID 18188184]
Upstream: UBE2I inhibits (-) PPARG by sumoylation [Yamashita 2004, PMID 15507114]
Upstream: FOXO1 regulates (effect not stated) PPARG by transcription regulation [Armoni 2006, PMID 16670091]
Upstream: EGR1 activates (+) PPARG by transcription regulation [Fu M 2002, PMID 12011097]
Downstream: PPARG activates (+) KMT5A by transcription regulation [Okamura 2010, PMID 20592862]
Downstream: PPARG activates (+) CD36 by transcription regulation [Okamura 2010, PMID 20592862]
Downstream: PPARG activates (+) FABP4 by transcription regulation [Okamura 2010, PMID 20592862]
Downstream: PPARG activates (+) KLF15 by transcription regulation [Okamura 2010, PMID 20592862]
Downstream: PPARG activates (+) ADIPOQ by transcription regulation [Iwaki 2003, PMID 12829629] [Okamura 2010, PMID 20592862]
Downstream: PPARG activates (+) PTGS2 by transcription regulation [Minge 2008, PMID 18309368]
Downstream: PPARG activates (+) SORBS1 by transcription regulation [Baumann 2000, PMID 10734046]
Downstream: PPARG inhibits (-) SLC2A4 by transcription regulation [Armoni 2007, PMID 17317207]
Downstream: PPARG inhibits (-) TBXAS1 by transcription regulation. via an interaction with NRF2 [Ikeda 2000, PMID 10930400]
Downstream: PPARG inhibits (-) NOS2 by transcription regulation. Together with CREBBP and SRC1 [Li 2000, PMID 10848596]
Downstream: PPARG activates (+) CDKN1A by transcription regulation [Han 2004, PMID 15041706]
Downstream: PPARG activates (+) GSTA2 by transcription regulation [Park 2004, PMID 15150131]
Interacts with: HELZ2 [PMID 12189208]; CARM1 (CHIP) [PMID 18188184]; MED24 (IP) [PMID 9653119, 16189514]; SVIL [PMID 11792840]; GADD45G (IP) [PMID 10872826, 16713569]; NCOR1 [PMID 9121466]; SMARCD3 (Y2H) [PMID 14701856, 17145710]; SMARCA4 (IP) [PMID 14701856]; HDAC4 [PMID 12943985]; NRIP1 (IP) [PMID 9626662, 16189514]; PPARGC1A (IP) [PMID 9529258, 19631645]; EDF1 (IP) [PMID 12040021, 16189514]; SIRT1 [PMID 15175761]; NFE2L2 (IP) [PMID 10930400, 16189514]; NCOA3 [PMID 9238002, 10944516]; NCOA2 [PMID 9238002, 10944516]; CREBBP (IP) [PMID 10848596, 16713569]; DNTTIP2 [PMID 15047147]; CEP350 [PMID 15615782]; HDAC3 (IP) [PMID 12479814, 16189514]; PRDM16 [PMID 18719582]; RXRA (IP) [PMID 10882139, 16713569]; RXRG (IP) [PMID 16189514]; DUT (IP) [PMID 16189514]; RB1 [PMID 12479814]
Interacts with: NCOR2 [PMID 9121466]; NCOA1 (IP) [PMID 9041124, 16713569]; BRD8 (IP) [PMID 10517671, 16189514]; POU1F1 [PMID 11891224]; MED1 (Y2H) [PMID 10944516, 16554032, 17145710]; EP300 (Y2H) [PMID 10075656, 17145710]; FAM120B [PMID 17595322]; TGS1 [PMID 11517327]; FABP1 (IP) [PMID 11226238, 16189514]; NCOA4 (IP) [PMID 10347167, 16713569]; NCOA6 [PMID 10788465]; NR0B2 (IP) [PMID 11696534, 16189514]